BioModels MODEL1711210003: Sier2017_estrogen_PBPK_GSMN

Publication: PMID 29246152

Physiologically-based Pharmacokinetic (PBPK) model of estradiol disposition in humans. Based on Sier et al_2017_estrogen PBPK_simple (MODEL1711210001), but with intrinsic (i.e. liver-mediated) clearance term replaced by a genome scale metabolic network. Extrahepatic clearance is still represented by as simple mass action Model was developed in the Multi-Formalism Interaction Network Simulator (MuFINS), as described in Wu et al 2017 (doi: 10.1038/npjsba.2016.32). relevant Software and tutorials can be found at http://sysbio3.fhms.surrey.ac.uk/mufins/
Publication: Linking physiologically-based pharmacokinetic and genome-scale metabolic networks to understand estradiol biology. | Joanna H Sier, Alfred E. Thumser, Nick Plant | BMC systems biology , 12/ 2017 , Volume 11 , Issue 1 , pages: 141 , PubMed ID: 29246152


Species
- E2_lung: initial 0
- E2_heart: initial 0
- E2_bone: initial 0
- E2_ROB: initial 0
- E2_thymus: initial 0
- E2_kidney: initial 0
- E2_arterial: initial 0
- E2_venous: initial 0
- Weight: initial 0
- Height: initial 0
- Age: initial 0
- BSA: initial 0
- BMI: initial 0
- volume_adipose: initial 0
- volume_lung: initial 0
- volume_heart: initial 0
- volume_bone: initial 0
- volume_ROB: initial 0
- volume_thymus: initial 0
- volume_kidney: initial 0
- volume_muscle: initial 0
- volume_muscle_cells: initial 0
- volume_gonads: initial 0
- volume_brain: initial 0
- volume_skin: initial 0
- volume_blood_arterial: initial 0
- volume_blood_venous: initial 0
- volume_stomach: initial 0
- volume_intestine: initial 0
- volume_spleen: initial 0
- volume_pancreas: initial 0
- volume_liver: initial 0
- volume_liver_blood: initial 0
- bloodflow_adipose: initial 0
- bloodflow_skin: initial 0
- bloodflow_brain: initial 0
- bloodflow_gonads: initial 0
- bloodflow_muscle: initial 0
- bloodflow_pancreas: initial 0
- bloodflow_spleen: initial 0
- bloodflow_intestine: initial 0
- bloodflow_stomach: initial 0
- bloodflow_kidney: initial 0
- bloodflow_ROB: initial 0
- bloodflow_bone: initial 0
- bloodflow_heart: initial 0
- bloodflow_lung: initial 0
- bloodflow_liver_arterial: initial 0
- bloodflow_thymus: initial 0
- bloodflow_liver_venous: initial 0
- Dose_IV_bolus: initial 0
- E2_adipose: initial 0
- E2_muscle: initial 0
- E2_gonads: initial 0
- E2_brain: initial 0
- E2_skin: initial 0
- E2_liver_blood: initial 0
- E2_liver: initial 0
- E2_stomach: initial 0
- E2_intestine: initial 0
- E2_spleen: initial 0
- E2_pancreas: initial 0
- ER_liver: initial 0
- E2_ER_liver: initial 0
- SHBG_venous: initial 0
- E2_SHBG_venous: initial 0
- albumin_venous: initial 0
- E2_albumin_venous: initial 0
- SHBG_arterial: initial 0
- E2_SHBG_arterial: initial 0
- albumin_arterial: initial 0
- E2_albumin_arterial: initial 0
- ln_height: initial 0
- Dose_oral: initial 0
- Urea: initial 0
- urea_liver_flux: initial 0
- LIVER_TURNOVER: initial 1
- Lactate: initial 0
- Glucose_regeneration: initial 0
- Glucose_liver_flux: initial 0
- RBC: initial 0
- Lactate_liver_flux: initial 0
- Glucose: initial 0
- Hepatocytes: initial 0
- estradiol_liver_flux: initial 0
- estradiol_degradation: initial 0
- CYP3A4mRNA: initial 0
- degradation: initial 0
- CYP3A4: initial 0
- CYP3A4gene: initial 0
- PXR_act: initial 0
- PXR: initial 0
- Phenytoin: initial 0
- estradiol_2OH_flux: initial 0
- estrone_SO4_flux: initial 0
- volume_blood_total: initial 0
- ER_gonads: initial 0
- E2_ER_gonads: initial 0
- volume_gonads_blood: initial 0
- E2_gonads_blood: initial 0

Reactions
1. lung_arterial: E2_lung => E2_arterial
   modifiers: volume_lung, bloodflow_lung
2. arterial_heart: E2_arterial => E2_heart
   modifiers: bloodflow_heart, volume_heart
3. arterial_bone: E2_arterial => E2_bone
   modifiers: bloodflow_bone, volume_bone
4. arterial_ROB: E2_arterial => E2_ROB
   modifiers: bloodflow_ROB, volume_ROB
5. arterial_thymus: E2_arterial => E2_thymus
   modifiers: bloodflow_thymus, volume_thymus
6. arterial_kidney: E2_arterial => E2_kidney
   modifiers: bloodflow_kidney, volume_kidney
7. venous_lung: E2_venous => E2_lung
   modifiers: volume_lung, bloodflow_lung
8. heart_venous: E2_heart => E2_venous
   modifiers: volume_heart, bloodflow_heart
9. bone_venous: E2_bone => E2_venous
   modifiers: bloodflow_bone, volume_bone
10. ROB_venous: E2_ROB => E2_venous
   modifiers: bloodflow_ROB, volume_ROB
11. thymus_venous: E2_thymus => E2_venous
   modifiers: bloodflow_thymus, volume_thymus
12. kidney_venous: E2_kidney => E2_venous
   modifiers: volume_kidney, bloodflow_kidney
13. Body_mass_index: (nothing) => BMI
   modifiers: Weight, Height
14. Body_surface_area: (nothing) => BSA
   modifiers: Weight, Height
15. adipose_vol: (nothing) => volume_adipose
   modifiers: Weight, Age, Height
16. blood_arterial_vol: (nothing) => volume_blood_arterial
   modifier: BSA
17. blood_venous_vol: (nothing) => volume_blood_venous
   modifier: BSA
18. bone_vol: (nothing) => volume_bone
   modifier: ln_height
19. brain_vol: (nothing) => volume_brain
   modifier: Age
20. gonads_vol: (nothing) => volume_gonads
   modifier: Age
21. heart_vol: (nothing) => volume_heart
   modifier: ln_height
22. intestine_vol: (nothing) => volume_intestine
   modifier: ln_height
23. kidney_vol: (nothing) => volume_kidney
   modifier: ln_height
24. liver_vol: (nothing) => volume_liver
   modifier: ln_height
25. liver_blood_vol: (nothing) => volume_liver_blood
   modifier: volume_liver
26. lung_vol: (nothing) => volume_lung
   modifier: ln_height
27. pancreas_vol: (nothing) => volume_pancreas
   modifier: ln_height
28. ROB_vol: (nothing) => volume_ROB
   modifier: ln_height
29. skin_vol: (nothing) => volume_skin
   modifiers: Weight, Height
30. spleen_vol: (nothing) => volume_spleen
   modifier: ln_height
31. stomach_vol: (nothing) => volume_stomach
   modifier: ln_height
32. thymus_vol: (nothing) => volume_thymus
   modifier: Age
33. muscle_cells_vol: (nothing) => volume_muscle_cells
   modifiers: Weight, volume_stomach, volume_spleen, volume_ROB, volume_pancreas, volume_lung, volume_bone, volume_heart, volume_intestine, volume_liver, volume_kidney, volume_thymus, volume_blood_venous, volume_blood_arterial, volume_liver_blood, volume_adipose, volume_gonads, volume_brain, volume_skin, volume_gonads_blood
34. adipose_bloodflow: (nothing) => bloodflow_adipose
   modifier: volume_adipose
35. skin_bloodflow: (nothing) => bloodflow_skin
   modifier: volume_skin
36. muscle_bloodflow: (nothing) => bloodflow_muscle
   modifier: volume_muscle_cells
37. gonads_bloodflow: (nothing) => bloodflow_gonads
   modifier: volume_gonads
38. brain_bloodflow: (nothing) => bloodflow_brain
   modifier: volume_brain
39. stomach_bloodflow: (nothing) => bloodflow_stomach
   modifier: volume_stomach
40. spleen_bloodflow: (nothing) => bloodflow_spleen
   modifier: volume_spleen
41. ROB_bloodflow: (nothing) => bloodflow_ROB
   modifier: volume_ROB
42. pancreas_bloodflow: (nothing) => bloodflow_pancreas
   modifier: volume_pancreas
43. lung_bloodflow: (nothing) => bloodflow_lung
   modifiers: bloodflow_adipose, bloodflow_brain, bloodflow_gonads, bloodflow_muscle, bloodflow_skin, bloodflow_stomach, bloodflow_ROB, bloodflow_pancreas, bloodflow_bone, bloodflow_heart, bloodflow_intestine, bloodflow_kidney, bloodflow_liver_arterial, bloodflow_thymus, bloodflow_spleen
44. kidney_bloodflow: (nothing) => bloodflow_kidney
   modifier: volume_kidney
45. intestine_bloodflow: (nothing) => bloodflow_intestine
   modifier: volume_intestine
46. heart_bloodflow: (nothing) => bloodflow_heart
   modifier: volume_heart
47. bone_bloodflow: (nothing) => bloodflow_bone
   modifier: volume_bone
48. liver_bloodflow_arterial: (nothing) => bloodflow_liver_arterial
   modifier: volume_liver
49. thymus_bloodflow: (nothing) => bloodflow_thymus
   modifier: volume_thymus
50. liver_bloodflow_venous: (nothing) => bloodflow_liver_venous
   modifiers: bloodflow_stomach, bloodflow_spleen, bloodflow_pancreas, bloodflow_intestine, bloodflow_liver_arterial
51. CLEH: E2_kidney => (nothing)
52. iv_infusion: (nothing) => E2_venous
53. iv_bolus: Dose_IV_bolus => E2_venous
54. adipose_venous: E2_adipose => E2_venous
   modifiers: bloodflow_adipose, volume_adipose
55. arterial_adipose: E2_arterial => E2_adipose
   modifiers: bloodflow_adipose, volume_adipose
56. arterial_muscle: E2_arterial => E2_muscle
   modifiers: bloodflow_muscle, volume_muscle
57. muscle_venous: E2_muscle => E2_venous
   modifiers: bloodflow_muscle, volume_muscle
58. arterial_gonads: E2_arterial => E2_gonads_blood
   modifiers: volume_gonads, bloodflow_gonads
59. gonads_venous: E2_gonads_blood => E2_venous
   modifiers: volume_gonads, bloodflow_gonads
60. brain_venous: E2_brain => E2_venous
   modifiers: bloodflow_brain, volume_brain
61. arterial_brain: E2_arterial => E2_brain
   modifiers: bloodflow_brain, volume_brain
62. arterial_skin: E2_arterial => E2_skin
   modifiers: bloodflow_skin, volume_skin
63. skin_venous: E2_skin => E2_venous
   modifiers: bloodflow_skin, volume_skin
64. liverblood_livercells: E2_liver_blood => E2_liver
65. livercells_liverblood: E2_liver => E2_liver_blood
66. liver_venous: E2_liver_blood => E2_venous
   modifiers: volume_liver, bloodflow_liver_venous
67. arterial_liver: E2_arterial => E2_liver_blood
   modifiers: bloodflow_liver_arterial, volume_liver
68. arterial_stomach: E2_arterial => E2_stomach
   modifiers: bloodflow_stomach, volume_stomach
69. stomach_liver: E2_stomach => E2_liver_blood
   modifiers: bloodflow_stomach, volume_stomach
70. arterial_intestine: E2_arterial => E2_intestine
   modifiers: volume_intestine, bloodflow_intestine
71. intestine_liver: E2_intestine => E2_liver_blood
   modifiers: volume_intestine, bloodflow_intestine
72. arterial_spleen: E2_arterial => E2_spleen
   modifiers: bloodflow_spleen, volume_spleen
73. spleen_liver: E2_spleen => E2_liver_blood
   modifiers: bloodflow_spleen, volume_spleen
74. arterial_pancreas: E2_arterial => E2_pancreas
   modifiers: volume_pancreas, bloodflow_pancreas
75. pancreas_liver: E2_pancreas => E2_liver_blood
   modifiers: volume_pancreas, bloodflow_pancreas
76. E2_ER_association: E2_liver + ER_liver => E2_ER_liver
77. E2_ER_disassociation: E2_ER_liver => ER_liver + E2_liver
78. E2_SHBG_association_venous: E2_venous + SHBG_venous => E2_SHBG_venous
79. E2_SHBG_disassociation_venous: E2_SHBG_venous => E2_venous + SHBG_venous
80. E2_albumin_association_venous: E2_venous + albumin_venous => E2_albumin_venous
81. E2_albumin_disassociation_venous: E2_albumin_venous => E2_venous + albumin_venous
82. E2_SHBG_association_arterial: E2_arterial + SHBG_arterial => E2_SHBG_arterial
83. E2_SHBG_disassociation_arterial: E2_SHBG_arterial => E2_arterial + SHBG_arterial
84. E2_albumin_association_arterial: E2_arterial + albumin_arterial => E2_albumin_arterial
85. E2_albumin_disassociation_arterial: E2_albumin_arterial => E2_arterial + albumin_arterial
86. muscle_vol: (nothing) => volume_muscle
87. Biosynthesis: (nothing) => E2_gonads
88. Oral_dose_rate: Dose_oral => E2_intestine
89. Elimination: Dose_oral => (nothing)
90. F5: (nothing) => Urea
   modifiers: Hepatocytes, urea_liver_flux
91. R_EX_urea_LPAREN_e_RPAREN_: (nothing) => urea_liver_flux
   modifier: estradiol_degradation
92. NET_GLUCOSE_FLUX: (nothing) => Glucose
93. RECON_2: (nothing) => Glucose_regeneration + estradiol_degradation
   modifiers: LIVER_TURNOVER, Lactate, E2_liver
94. R_EX_glc_LPAREN_e_RPAREN_: (nothing) => Glucose_liver_flux
   modifier: Glucose_regeneration
95. F2: Glucose => Lactate
   modifier: RBC
96. R_EX_lac_L_LPAREN_e_RPAREN_: (nothing) => Lactate_liver_flux
   modifier: Glucose_regeneration
97. F3: Lactate => (nothing)
   modifiers: Hepatocytes, Lactate_liver_flux
98. F1: (nothing) => Glucose
   modifiers: Hepatocytes, Glucose_liver_flux
99. R_EX_estradiol_LPAREN_e_RPAREN_: (nothing) => estradiol_liver_flux
   modifier: estradiol_degradation
100. F4: E2_liver => (nothing)
   modifiers: estradiol_liver_flux, Hepatocytes
101. CYP3A4mRNA_degradation: CYP3A4mRNA => degradation
102. CYP3A4_degradation: CYP3A4 => degradation
103. CYP3A4_translation: (nothing) => CYP3A4
   modifier: CYP3A4mRNA
104. CYP3A4_transcription_basal: (nothing) => CYP3A4mRNA
   modifier: CYP3A4gene
105. CYP3A4_transcription_PXR: (nothing) => CYP3A4mRNA
   modifiers: CYP3A4gene, PXR_act
106. PXR_activation: PXR + Phenytoin => PXR_act
107. PXR_deactivation: PXR_act => PXR + Phenytoin
108. R_RE3013C: (nothing) => estradiol_2OH_flux
   modifier: estradiol_degradation
109. R_ESTSULT: (nothing) => estrone_SO4_flux
   modifier: estradiol_degradation
110. Phenytoin_degradation: Phenytoin => (nothing)
111. F6: Urea => (nothing)
112. Hepatocyte_number: (nothing) => Hepatocytes
   modifiers: volume_liver, volume_blood_total
113. blood_total_vol: (nothing) => volume_blood_total
   modifier: BSA
114. E2_ER_association_gonads: E2_gonads + ER_gonads => E2_ER_gonads
115. E2_ER_disassociation_gonads: E2_ER_gonads => E2_gonads + ER_gonads
116. gonad_blood_vol: (nothing) => volume_gonads_blood
   modifier: volume_gonads
117. gonadsblood_cells: E2_gonads_blood => E2_gonads
118. gonadscells_blood: E2_gonads => E2_gonads_blood